Text mining of the figure suggests these Homo sapiens genes: PTEN, DEPTOR, TBC1D7, RHEB, XIAP, EIF4E, MTHFD2, CAD, GSK3B

Caption: The mTOR pathway. mTOR is a member of the mTORC1 and the mTORC2 complexes. mTORC1 is composed of mTOR, Deptor, mLST8, RAPTOR, and PRAS40. mTORC2 is composed of mTOR, Deptor, mLST8, RICTOR, mSIN1, and PROTOR1. The tumor-suppressor TSC1/2 complex negatively regulates mTORC1 by inhibiting the protein RHEB. P13K, the RAS–RAF–MEK–ERK (MAPK) pathway, PTEN, LKB1, and NF1 are all members of the mTORC1 signaling pathway. Activation of mTORC1 begins when, e.g., growth factors activate PI3K. PI3K activates AKT1, which inactivates the TSC1/2 complex. RHEB activates mTORC1, which regulates the activity of S6K and 4E-BP1. The lysosomal localization of active mTORC1 is dependent on Rag GTPases. mTORC1 regulates nucleotide synthesis, glucose metabolism, lipid synthesis, and protein synthesis positively and regulates autophagy negatively. AMPK regulates mTORC1 negatively. Apoptosis is negatively regulated by AKT. See text for further details.
Paper: Crosstalk of Hedgehog and mTORC1 Pathways. Lasse Jonsgaard Larsen, et al. Cells. 2020 Oct;9(10):2316. PMC7603200, F2
Pathway figure: MTOR pathway
